HACL1 protein (gene HACL1, UniProt A5PJL6, BMDBP02542)

Organism: Bos taurus
Type: enzyme
General function: Amino acid transport and metabolism

Associated metabolites:
Thiamine pyrophosphate